Organism: Homo sapiens

Complexes listed under this subunit:
- [this subunit] x2 [PDB; PDB:4gnd, PDB:6g3t, PDB:6g3p]

Subunit: NSD3